Erk activation following TCR stimulation
ZAP-70-Independent Ca2+ Mobilization and Erk Activation in Jurkat T Cells in Response to T-Cell Antigen Receptor Ligation. Xiaochuan Shan, et al. Mol Cell Biol. 2001 Nov;21(21):7137-7149. PMC99889, F13

Potential pathways leading to Erk activation following TCR stimulation. The figure schematically depicts two pathways by which TCR stimulation can lead to Erk activation. The pathway on the left is proposed to mediate ZAP-70-dependent Erk activation, while the pathway on the right is proposed to mediate Erk activation in the absence of active ZAP-70.

Text mining of the figure suggests these Homo sapiens genes: LAT, ZAP70, GRB2
